Defects of platelet adhesion to exposed collagen

Organism: Homo sapiens
Source: Reactome R-HSA-9823587

This Reactome module describes dysfunctions in platelet adhesion caused by mutations in different genes, including VWF, ADAMTS13 and GP1BA.

Parent pathway: Diseases of hemostasis
Contains the pathways:
- Defective binding of VWF variant to GPIb:IX:V
- Defective VWF cleavage by ADAMTS13 variant
- Enhanced cleavage of VWF variant by ADAMTS13
- Enhanced binding of GP1BA variant to VWF multimer:collagen
- Defective VWF binding to collagen type I

Participating genes (sub-pathways included) (7): 9123, ADAMTS13, GP1BA, GP1BB, GP5, GP9, VWF